Protein: Bnip3 (BCL2 interacting protein 3)
Species: Rattus norvegicus
Database: PhosphoSitePlus regulatory sites
Protein type: Membrane protein, integral; Mitochondrial
UniProt: Q9ET45

Modified sites with a known effect (2):
- S60 phosphorylation: SKSSHCDsPPRSQTP | domain BNIP3 | function: protein stabilization; molecular association, regulation; ubiquitination | process: autophagy, induced | protein binding: LC3B (induced); ubiquitin (disrupted) | note: inhibits ubiquitination, induces mitophagy | PMID 36396625
- T66 phosphorylation: DSPPRSQtPQDTNRA | domain BNIP3 | function: protein stabilization; molecular association, regulation; ubiquitination | process: autophagy, induced | protein binding: LC3B (induced); ubiquitin (disrupted) | note: inhibits ubiquitination, induces mitophagy | PMID 36396625
